TICAM2 (toll-like receptor adaptor molecule 2)
Signalling relations curated in SPIKE. Organism: Homo sapiens.

- Member of: TRAM:activated TLR4 (complex)
- Upstream: TLR4 activates (+) TICAM2 by physical interaction [Kawai 2006, PMID 16410796]
- Upstream: TLR2 activates (+) TICAM2 by physical interaction [Fan 2010, PMID 20072711]
- Downstream: TICAM2 activates (+) TICAM1 by physical interaction [Kawai 2006, PMID 16410796]
- Downstream: TICAM2 activates (+) MYD88 by physical interaction [Fan 2010, PMID 20072711]
- Interacts with: TICAM1 (Y2H) [PMID 12721283, 17145710]; TRAF6 (Y2H) [PMID 12721283, 17145710]; MAL [PMID 12721283]; IL1RAP (Y2H) [PMID 12721283, 17145710]; IL1R1 (Y2H) [PMID 12721283, 17145710]; BCAP31 [PMID 18555783]